MNXR168971: lactate dehydrogenase (NAD(+),ferredoxin)

Reaction: 2 oxidized [2Fe-2S]-[ferredoxin] (MNXM1089881) + 2 NADH (MNXM10) + pyruvate (MNXM23) = 2 reduced [2Fe-2S]-[ferredoxin] (MNXM1089882) + lactate (MNXM733758) + 2 NAD(+) (MNXM8)
Not balanced or not checked.
EC numbers: 1.1.1.436 (lactate dehydrogenase (NAD(+),ferredoxin))

The same reaction in each source database:
- Rhea 46964: lactate + 2 reduced [2Fe-2S]-[ferredoxin] + 2 NAD(+) = 2 oxidized [2Fe-2S]-[ferredoxin] + pyruvate + 2 NADH
